Acaa1b (MGI:MGI:3605455)
GO-CAM causal activity model. Organism: Mus musculus.

Other statements:
- Acaa1b (located in mitochondrion) [PMID 18614015]